Organism: Bos taurus
Type: enzyme
General function: Inorganic ion transport and metabolism

Associated metabolites
Zinc

Protein: CA13 protein (gene CA13, UniProt A7E338, BMDBP02349)